MNXR204754: reaction in the MetaNetX namespace

Reaction: FADH2 + 3-hydroxy trans7,10-hexadecadienoylcoa + 2 H(+) = FAD + (7E,10E)-hexadecadienoyl-CoA(4-) + H2O
Mass and charge balanced.

The same reaction in each source database:
- VMH FAOXC162C162OHm: Water + Flavin adenine dinucleotide oxidized + trans7,10-hexadecadienoylcoa => Flavin adenine dinucleotide reduced + 3-hydroxy trans7,10-hexadecadienoylcoa
